Kinetic measurements of one enzymatic reaction
Aspergillus oryzae: Aminopeptidases (EC 3.4.11).
  - forward direction; recombinant; pH 7.5, 21 °C; Km(Val-p-nitroanilide) 0.013 M, kcat/Km(Val-p-nitroanilide) 8.333 M^-1 s^-1, kcat 0.1 s^-1

Reaction: H2O + Val-p-nitroanilide <-> 4-Nitroaniline + Valine (SABIO-RK)